Text mining of the figure suggests these Homo sapiens genes: CCND1, CCND2, CCND3, CDK6, CDK4, E2F1, E2F2, E2F3, E2F4, E2F5, E2F6, E2F7, E2F8

Caption: CDK4 and CDK6 in association with D-type cyclins inhibit Rb pathway to initiate progression from the G1 to S phases of the cell cycle. CDK4/6 inhibitors interfere with the function of these kinases and induce growth arrest.
Paper: The emerging CDK4/6 inhibitor for breast cancer treatment. M. Saeed Sheikh, et al. Mol Cell Pharmacol. ;13(3):9-12. PMC8896653, F1
Pathway figure: The effects of CDK4/6 inhibitors
